Caption: Proposed anti-inflammatory mechanisms of argan oil. Argan oil exerts anti-inflammatory effects through its unique composition by inhibiting the NF-κB signaling pathway at multiple points. Upstream, oleic acid and ferulic acid modulate TLR 4 signaling, preventing NF-κB translocation, and thereby suppressing the production of pro-inflammatory cytokines. Additionally, bioactive compounds in argan oil, including polyunsaturated fatty acids, tocopherols, ferulic acid, and sterols, act as ligands for PPARα, further inhibiting NF-κB translocation. The precise anti-inflammatory mechanisms of spinasterol and schottenol, however, remain unclear. Downstream, IL-4 production interacts with PPARγ, leading to the inhibition of NF-κB transcriptional activity. ↑ = increase, ↓ = decrease, ? = uncertain mechanism
Paper: Argan Oil: A Natural Bioactive Lipid Modulating Oxidative Stress and Inflammation. Soufiane Rabbaa, et al. Antioxidants (Basel). 2025 May;14(5). PMC12108203, F5
Pathway figure: Proposed anti-inflammatory mechanisms of argan oil
